MNXR185915: reaction in the MetaNetX namespace

Reaction: a jasmonyl-L-amino acid + H2O = L-Amino-Acids + a jasmonate
Not balanced or not checked.
Compounds:
- a jasmonyl-L-amino acid (MNXM491475; chebi:136183), C14H19NO4*, charge -1, SMILES [*][C@H](NC(=O)CC1CCC(=O)C1C/C=C\CC)C(=O)[O-]
- H2O (WATER; mnx:WATER), H2O, charge 0, SMILES [H]O[H]
- L-Amino-Acids (MNXM527727; seedM:cpd27352), C2H4NO2*, charge 0, SMILES [*][C@H]([NH3+])C(=O)[O-]
- a jasmonate (MNXM733251; chebi:136184), C12H17O3, charge -1, SMILES CC/C=C\CC1C(=O)CCC1CC(=O)[O-]

The same reaction in each source database:
- ModelSEED rxn44748: H2O + Jasmonoyl-Amino-Acid-Conjugates = Jasmonic-Acids + L-Amino-Acids
